A KEGG ortholog group

[Reactions catalysed]
Cyanidin 3-O-glucoside + UDP-glucose <=> Cyanidin 3,5-O-diglucoside + UDP (R06546)
Cyanidin 3-O-(6-O-p-coumaroyl)glucoside + UDP-glucose <=> Cyanidin 3-O-(6-O-p-coumaroyl)glucoside-5-O-glucoside + UDP (R06547)
Pelargonidin 3-O-glucoside + UDP-glucose <=> Pelargonin + UDP (R07874)
Delphinidin 3-O-glucoside + UDP-glucose <=> Delphinidin 3,5-diglucoside + UDP (R07911)

[Pathways]
Anthocyanin biosynthesis (map00942)
Biosynthesis of secondary metabolites (map01110)

[Functional classification]
KEGG Orthology (KO) > Brite Hierarchies > Protein families: metabolism > Glycosyltransferases
Enzymes > 2. Transferases > 2.4  Glycosyltransferases > 2.4.1  Hexosyltransferases > 2.4.1.298  this ortholog
Glycosyltransferases > Others > Hydrophobic molecule

This ortholog is anthocyanidin 3-O-glucoside 5-O-glucosyltransferase.
KEGG ortholog K12338
Symbol: UGT75C1
EC: 2.4.1.298

[Genes in model organisms]
Arabidopsis thaliana (thale cress): AT4G14090

[Cross-references]
CAZy: GT1

[References]
Tohge T et al. Functional genomics by integrated analysis of metabolome and transcriptome of Arabidopsis plants over-expressing an MYB transcription factor. Plant J 42:218-35 (2005) doi:10.1111/j.1365-313X.2005.02371.x
Nakatsuka T et al. Cloning and characterization of the UDP-glucose:anthocyanin 5-O-glucosyltransferase gene from blue-flowered gentian. J Exp Bot 59:1241-52 (2008) doi:10.1093/jxb/ern031
